Scnn1b (sodium channel epithelial 1 subunit beta)
Rattus norvegicus, PhosphoSitePlus regulatory sites

Protein type: Channel, sodium; Membrane protein, integral; Membrane protein, multi-pass; Transporter, ion channel; UBIQUITIN LIGASE
UniProt: P37090

Modified sites with a known effect (2):
- T613 phosphorylation: QTLPIPGtPPPNYDS | function: molecular association, regulation; intracellular localization; activity, inhibited | protein binding: NEDD4L (disrupted) | note: enhances Nedd4-2-mediated ENaC retrieval from the plasma membrane; negatively regulates expression of ENaC at the plasma membrane;  necessary for inhibitory effect of Nedd4-2 on ENaC function | PMID 11805112; 16476738; 29397423
- S631 phosphorylation: QPLDTMEsDSEVEAI | function: activity, induced; intracellular localization | note: membrane expression of ENAC beta and gamma, and may translocate CK2 to the cell membrane.; channel activation | PMID 18308722
